Drug: Fezolinetant (JAN/USAN)
KEGG drug D11976
Also called: Veozah (TN)

Properties:
  Formula: C16H15FN6OS
  Exact mass: 358.1012
  Mol weight: 358.40

Efficacy:
  Hormone modulator, Tachykinin receptor 3 antagonist

Targets:
  TACR3 (NK3R)

Pathways of the targets:
  Calcium signaling pathway (hsa04020)
  Neuroactive ligand-receptor interaction (hsa04080)

Metabolism:
  Enzyme: CYP1A2; CYP2C9, CYP2C19

Class:
  Metabolizing enzyme substrate
  DG01892  CYP1A2 substrate
  DG01642  CYP2C9 substrate
  DG01639  CYP2C19 substrate

Classification:
  Anatomical Therapeutic Chemical (ATC) classification > G GENITO URINARY SYSTEM AND SEX HORMONES > G02 OTHER GYNECOLOGICALS > G02C OTHER GYNECOLOGICALS > G02CX Other gynecologicals > G02CX06 Fezolinetant
  USP drug classification > Central Nervous System Agents > Central Nervous System, Other > Fezolinetant
  Drug groups > Metabolizing enzyme substrate > DG01892  CYP1A2 substrate
  Drug groups > Metabolizing enzyme substrate > DG01642  CYP2C9 substrate
  Drug groups > Metabolizing enzyme substrate > DG01639  CYP2C19 substrate
  Target-based classification of drugs > G Protein-coupled receptors > Rhodopsin family > Tachykinin > TACR3 (NK3R)
  New drug approvals in the USA [br08319.html] > New molecular entities and new therapeutic biological products
  New drug approvals in the USA, Europe and Japan [br08328.html] > Approval dates by FDA, EMA and PMDA
  Drug metabolizing enzymes and transporters [br08309.html] > Drug metabolizing enzymes

Comment:
  Treatment of moderate to severe vasomotor symptoms (VMS) associated with menopause
  ATC code: G02CX06
  Product: D11976<US>

Cross-references:
  CAS: 1629229-37-3
  PubChem: 497620389
  ChEBI: 229236
